Alpha-ribazole biosynthesis in Shewanella sp. (strain W3-18-1)

Class: Nucleoside biosynthesis

Sub-pathway: alpha-ribazole from 5,6-dimethylbenzimidazole
Step 1 of 2: Nicotinate-nucleotide--dimethylbenzimidazole phosphoribosyltransferase, gene cobT (Sputw3181_0986), UniProt A1RGP1, EC 2.4.2.21
  5,6-dimethylbenzimidazole + nicotinate beta-D-ribonucleotide = alpha-ribazole 5'-phosphate + nicotinate + H(+) [RHEA:11196]
  Function: Catalyzes the synthesis of alpha-ribazole-5'-phosphate from nicotinate mononucleotide (NAMN) and 5,6-dimethylbenzimidazole (DMB).
  Evidence for the pathway: by sequence model
